Pathway figure: Schematic diagram illustrating the core mechanisms of ferroptosis–immune interactions in cardiovascular diseases and their therapeutic targets
Paper: Recent advances in the interaction of ferroptosis and immune-mediated inflammation in cardiovascular disease: mechanisms and therapeutic potential. Zhihao Wang, et al. Front Immunol. 2025 Nov 27;16(NA). PMC12695618, F5
Text mining of the figure suggests these Homo sapiens genes: NLRP3, ACSL4, LPO, GPX4

Caption: Schematic diagram illustrating the core mechanisms of ferroptosis–immune interactions in cardiovascular diseases and their therapeutic targets. This figure summarizes the vicious cycle in which ferroptosis and immune-mediated inflammation mutually reinforce each other, collectively driving the progression of various cardiovascular diseases initiated by stimuli such as myocardial ischemia and hypoxia. Solid arrows represent the principal molecular mechanisms and signaling pathways involved in disease pathogenesis, including ferroptosis (e.g., TFR1, GPX4, and LPO), immune-mediated inflammation (e.g., DAMPs, TNF-α, and NF-κB pathway), and their intersections. Dashed arrows denote therapeutic interventions targeting critical pathways, such as NLRP3 inhibitors, GPX4 transactivators, and ferroptosis inhibitors. Disease outcomes: This pathogenic network culminates in cardiovascular disorders, including myocardial infarction, myocardial ischemia–reperfusion injury, heart failure, and atrial fibrillation. This figure was created using BioRender (biorender.com)
